MNXR122790: reaction in the MetaNetX namespace

Reaction: (1R,5S)-carveol + a reduced two electron carrier = (1R,2S,4R)-neodihydrocarveol + Acceptor
Not balanced or not checked.
EC numbers: 1.3

The same reaction in each source database:
- MetaCyc RXN-9388: (+)-neodihydrocarveol + an oxidized electron carrier = (+)-trans-carveol + a reduced two electron carrier
- ModelSEED rxn44556: (1R,2S,4R)-Neo-dihydrocarveol + Acceptor = (+)-trans-Carveol + Donor-H2
